D-Mannosamine (cpd02241) in ModelSEED biochemistry

formula C6H14NO5, charge 1, mass 180.0; SMILES [NH3+][C@@H]1C(O)O[C@H](CO)[C@@H](O)[C@@H]1O; InChIKey MSWZFWKMSRAUBD-CBPJZXOFSA-O

Synonyms: 2-Amino-2-deoxy-D-mannose; 2-amino-2-Deoxy-D-Mannose; 2-amino-2-deoxy-D-Mannose

KEGG C03570; MetaCyc D-Mannosamines

Formed in:
- H+ [outside] + D-Mannosamine [outside] <=> H+ [inside] + D-Mannosamine [inside] (rxn05714)
- D-Mannosamine [outside] <=> D-Mannosamine [inside] (rxn29413)
- H2O [inside] + ATP [inside] + D-Mannosamine [outside] => ADP [inside] + Phosphate [inside] + H+ [inside] + D-Mannosamine [inside] (rxn29750)